Editorial: Dissection of the molecular basis of fatty acid composition in oil crops and molecular breeding of oil crops with improved fatty acid composition
Editorial: Dissection of the molecular basis of fatty acid composition in oil crops and molecular breeding of oil crops with improved fatty acid composition. Hyun Uk Kim, et al. Front Plant Sci. 2022;13:1053735. PMC9632414, F1

A novel mechanism for regulating lipid metabolism in oil crops and a metabolic pathway for FA and TAG synthesis in oilseeds. (A) In oil-palm mesocarp, mir5179 inhibits MADS16 expression and regulates the expression of oil synthesis genes SAD, FAD2, and DGAT2. (B) ABA induces linoleic acid synthesis through ABA signaling pathway in oil palm mesocarp. (C) Induction of disease resistance in rice through regulating PR gene expression and wax synthesis by glycerol kinase OsNHO1. (D) Suppression of FAE1 expression for EA-free oil crop development. Suppressing FATB inhibits saturated-FA synthesis. Suppressing FAD2 expression blocks polyunsaturated-FA synthesis, resulting in elevated production of oleic acid. Black arrows indicate the direction of FA biosynthesis and metabolism. Blue dotted arrows indicate acyl-CoA migration. Blue letters indicate enzymes involved in the metabolic pathways. Red Xs indicate enzyme inhibition. FAS, fatty acid synthase; ACP, acyl carrier protein; KAS, KASII, 3-ketoacyl-ACP synthase II; FAB2, fatty acid biosynthesis2; G3P, glycerol-3phosphate; LPA, lysophosphatidic acid; PA, phosphatidic acid; DAG, diacylglycerol; TAG, triacylglycerol; CoA, coenzyme A; GPAT, glycerol-3-phosphate acyltransferase; LPAT, lysophosphatidic acid acyltransferase; PAP, phosphatidate phosphatase; DGAT, diacylglycerol acyltransferases; PDAT, phospholipid diacylglycerol acyltransferase; PC, phosphatidylcholine; FAD2, fatty acid desaturase 2; FAD3, fatty acid desaturase 3; ER, endoplasmic reticulum; FAE1, fatty acid elongase 1; FATA, fatty acid thioesterase A; FATB, fatty acid thioesterase B; PDCT, phosphatidylcholine diacylglycerol choline phosphotransferase; PDAT, phosphatidylcholine diacylglycerol acyltransferase.

Text mining of the figure suggests these Homo sapiens genes: DGAT2, FAS, SNRK, LPA
